SERPINB5 (serpin peptidase inhibitor, clade B (ovalbumin), member 5)
Signalling relations curated in SPIKE. Organism: Homo sapiens.

- Upstream: MIR21 inhibits (-) SERPINB5. Western blot [Zhu 2008, PMID 18270520]
- Upstream: TP53 activates (+) SERPINB5 by transcription regulation. Automated transfer [Riley 2008, PMID 18431400]